# HIBADH
Organism: Homo sapiens

Complexes listed under this subunit:
- HIBADH x4 [PDB; PDB:2gf2, PDB:2i9p]